Relations of Homo sapiens TRAF3IP2 in Comparative Toxicogenomics Database, through Pathway Commons
This database curates links between chemicals and genes. Its gene-to-gene pairs are inferred by rule, often only because both genes are linked to the same chemical, so the cited papers may not show a direct effect.

TRAF3IP2 has its expression controlled by ESR2 [PMID 19059307]; NOG [PMID 27188386]; PPARA [PMID 19710929]; PPARG [PMID 16197558].
TRAF3IP2 is affected by (-)-epigallocatechin 3-gallate [PMID 22079256]; 5-aza-2'-deoxycytidine [PMID 23300844]; Arsenic Trioxide [PMID 15761015]; CGP 52608 [PMID 28238834]; S-(1,2-dichlorovinyl)-L-cysteine [PMID 35811015]; acrolein [PMID 32699268]; aflatoxin B1 [PMID 27153756]; all-trans-retinoic acid [PMID 33167477]; alpha-pinene [PMID 32699268]; benzo[a]pyrene [PMID 27901495]; ciglitazone [PMID 16197558]; cisplatin [PMID 21858171, 23300844, 27392435]; copper(II) sulfate [PMID 19549813]; cyclosporin A [PMID 25562108]; dorsomorphin [PMID 27188386]; lead(0) [PMID 19921347]; lipopolysaccharide [PMID 25613284, 31059760, 35811015]; menadione [PMID 20044591]; ozone [PMID 32699268]; paracetamol [PMID 21420995, 33387578]; pirinixic acid [PMID 19710929]; piroxicam [PMID 21858171]; potassium chromate [PMID 22079256]; raloxifene hydrochloride [PMID 19059307]; silicon dioxide [PMID 23806026].
TRAF3IP2 is affected by sunitinib [PMID 31533062]; tamoxifen [PMID 19059307]; valproic acid [PMID 23179753, 24383497, 26272509, 27188386, 29154799]; volatile organic compound [PMID 32699268].
TRAF3IP2 is in a complex with RORA.